A drug

## Properties
* Formula: C14H20N2O3
* Exact mass: 264.1474
* Mol weight: 264.32

## Efficacy
* Antineoplastic, Histone deacetylase inhibitor

## Diseases
* Cutaneous T-cell lymphoma

## Pathways of the targets
* Cell cycle (hsa04110)
* Notch signaling pathway (hsa04330)
* Pathways in cancer (hsa05200)
* Transcriptional misregulation in cancer (hsa05202)
* Chronic myeloid leukemia (hsa05220)

## Metabolism
* Enzyme: UGT

## Class
* Antineoplastic
* DG03133  Histone deacetylase inhibitor
* Metabolizing enzyme substrate
* DG02924  UGT substrate

This drug is Vorinostat (JAN/USAN).
KEGG drug D06320
Also called: Zolinza (TN)

## Classification
* Anatomical Therapeutic Chemical (ATC) classification > L ANTINEOPLASTIC AND IMMUNOMODULATING AGENTS > L01 ANTINEOPLASTIC AGENTS > L01X OTHER ANTINEOPLASTIC AGENTS > L01XH Histone deacetylase (HDAC) inhibitors > L01XH01 Vorinostat
* USP drug classification > Antineoplastics > Molecular Target Inhibitors > Histone Deacetylase (HDAC) Inhibitors > Vorinostat
* Therapeutic category of drugs in Japan > 4  Agents affecting cellular function > 42  Antineoplastics > 429  Miscellaneous > 4291  Other Antitumors
* Drug groups > Antineoplastic > DG03133  Histone deacetylase inhibitor
* Drug groups > Metabolizing enzyme substrate > DG02924  UGT substrate
* Target-based classification of drugs > Enzymes > Hydrolases (EC3) > Histone deacetylase > HDAC
* New drug approvals in the USA [br08319.html] > New molecular entities and new therapeutic biological products
* New drug approvals in Japan [br08318.html] > Drugs with new active ingredients
* New drug approvals in the USA, Europe and Japan [br08328.html] > Approval dates by FDA, EMA and PMDA
* Drug metabolizing enzymes and transporters [br08309.html] > Drug metabolizing enzymes

## Comment
* Therapeutic category: 4291
* ATC code: L01XH01
* Product: D06320<JP/US>

## Cross-references
* CAS: 149647-78-9
* PubChem: 47207977
* PDB-CCD: SHH[PDBj]
* LigandBox: D06320
